Occurrence, Abnormal Vascular Remodeling
Key event 2069, AOP-Wiki

Level of organisation: Organ
Organ: blood vessel
Component: process blood vessel remodeling (GO:0001974), object blood vessel (UBERON:0001981), action occurrence
Upstream events: Deposition of Energy; Increase, Endothelial Dysfunction
Taxa (evidence): human (moderate), rat (moderate), mouse (moderate)
Life stages: Adult (moderate), Not Otherwise Specified (moderate)
Sex: Male (moderate), Female (low), Unspecific (moderate)

Part of:
- Deposition of energy leads to abnormal vascular remodeling (AOP 470, as adverse outcome)

How it works:
The vascular wall is composed of endothelial, smooth muscle and fibroblast cell interactions (Gibbons & Dzau, 1994; Renna, Heras & Miatello, 2013). The vasculature is capable of detecting changes in its surroundings and maintaining homeostasis (Gibbons & Dzau, 1994; Renna, Heras & Miatello, 2013). The functionality of blood vessels is highly dependent on their structure, with changes in arterial morphology being associated with downstream impacts (Gibbons & Dzau, 1994). Vascular remodeling is a term for many histological changes, including increased vascular stiffness, wall shear stress, intima-media thickening (IMT), increased intima-media section area, altered vascular permebility and increased vessel diameter (Bouten et al., 2021;Herity et al., 1999). As blood vessels stiffen, this impacts systolic and diastolic pressure and pulse which can be indicators of vascular remodeling. Cellular level changes characterized by processes of growth, death, migration and production or degradation of the extracellular matrix (ECM) result in inflammation (increase in VCAM, ICAM, cytokines, chemokines) and calcification (changes in ratios of collagen and elastin) (Gibbons & Dzau, 1994). Initial tissue injury and resulting remodeling can also lead to turbulent blood flow causing further structural changes like increased vessel fibrosis. Increased vascular remodelling is often associated with a build-up of plaque in the arteries (known as atherosclerosis) due to impaired healing, which forces the vessel walls to attempt to remodel to maintain blood flow (Sylvester et al., 2018).

How it is measured or detected:
Assay | Reference | Description | OECD Approved Assay
Pulse wave velocity (PWV) | (Soucy et al., 2007; Soucy et al., 2010; Soucy et al., 2011) | Used to measure blood vessel stiffness. Calculated using measurements from a Doppler probe and electrocardiogram (ECG). | No
NIS-Elements image analysis software (Nikon) | (Soucy et al., 2011) | Used to measure intraluminal perimeter (which in turn is used to calculate circular luminal diameter) and vessel wall thickness. | No
Hematoxylin-eosin (HE) staining | (Shen et al., 2018; Su et al., 2020; Delp et al., 2000, Cheng et al., 2017, Yu et al., 2011) | Used to measure aortic wall thickness, intima-media wall thickness (IMT), wall shear stress, outer media perimeter, and media cross section area (CSA). | No
Wire myography | (Tarasova et al., 2020) | Blood vessels are mounted in wire myograph systems and the relaxed inner diameter is estimated from the passive length-tension relationship between each artery. | No
Verhoeff-van Gieson staining | (Sofronova et al., 2015) | Measures elastin-collagen content in blood vessels, with Verhoeff stain highlighting elastin and van Gieson highlighting collagen. The higher the ratio of elastin to collagen, the greater the distensibility of the vessel. A higher collagen ratio is associated with increased vascular stiffness. | No
Sonography | (Lee et al., 2020; Sarkozy et al., 2019; Sridharan et al., 2020) | Uses ultrasound waves to measure IMT and intima- media area, both of which are markers of vascular structure and are used to calculate vascular stiffness. | No
Permeability Assays | (Bouten et al., 2021; Hamada et la., 2020) | Uses dyes or stains to detect the various sized macromolecules that cross the barrier, measures vascular permeability. | No
Matrigel | (Passaniti A., 1992; Ebrahimian et al., 2015; Guo et al. 2010; Cardus et al., 2013) | Uses a gelatinous protein mixture that is added onto culture plates, and measures the ability to form vascular networks | No

Taxonomic applicability:
Taxonomic applicability: Vascular remodelling is applicable to all species with a closed circulatory system where blood is transported throughout the body via blood vessels with corresponding vessel walls (Renna, Heras & Miatello, 2013). Closed circulatory systems are present in most vertebrates and some invertebrates.
Life stage applicability: This key event is not life stage specific. However, advancing age is a risk factor for vascular remodeling (Harvey, Montezano & Touyz, 2015).
Sex applicability: This key event is not sex specific. However, men are shown to develop vascular remodeling younger than women (Kessler et al., 2019).
Evidence for perturbation by a stressor: Current literature provides ample evidence of vascular remodelling being induced by stressors including ionizing radiation exposure and altered gravity (Shen et al. 2018; Su et al., 2020; Delp et al., 2000, Cheng et al., 2017, Yu et al., 2011; Soucy et al., 2007; Soucy et al., 2010; Soucy et al., 2011).

References:
Bouten, R. M. et al. (2021), “Chapter Two - Effects of radiation on endothelial barrier and vascular integrity”, Tissue Barriers in Disease, Injury and Regeneration, Elsevier, Amsterdam, https://doi.org/10.1016/B978-0-12-818561-2.00007-
Cardus, A. et al. (2013), “SIRT6 protects human endothelial cells from DNA damage, telomere dysfunction, and senescence,” Cardiovascular research, Vol. 97/3. Oxford University Press, Oxford, https://doi.org/10.1093/cvr/cvs352
Cheng, Y. P. et al. (2017), "Acid sphingomyelinase/ceramide regulates carotid intima-media thickness in simulated weightless rats", Pflugers Archiv European Journal of Physiology, Vol. 469, Springer Nature, London, https://doi.org/10.1007/s00424-017-1969-z
Delp, M.D. et al. (2000), “Structural and functional remodeling of skeletal muscle microvasculature is induced by simulated microgravity”, American Journal of Physiology - Heart and Circulatory Physiology, Vol. 278, American Physiological Society, Rockville, https://doi.org/10.1152/ajpheart.2000.278.6.h1866
Ebrahimian, T. et al. (2015), “Chronic Gamma-Irradiation Induces a Dose-Rate-Dependent Pro-inflammatory Response and Associated Loss of Function in Human Umbilical Vein Endothelial Cells”, Radiation research, Vol. 183/4, BioOne, Washington, https://doi.org/10.1667/RR13732.1
Gibbons, G. H., and V. J. Dzau (1994), “The Emerging Concept of Vascular Remodeling”, New England Journal of Medicine, Vol. 330/20, Massachusetts Medical Society, Waltham, https://doi.org/10.1056/NEJM199405193302008
Guo, S. et al. (2010), “Endothelial progenitor cells derived from CD34+ cells form cooperative vascular networks”, Cellular physiology and biochemistry : international journal of experimental cellular physiology, biochemistry, and pharmacology, Vol. 26, Karger Publishers, Basel, https://doi.org/10.1159/000322335
Hamada, N. et al. (2020), “Ionizing Irradiation Induces Vascular Damage in the Aorta of Wild-Type Mice”, Cancers, Vol. 12/10, Multidisciplinary Digital Publishing Institute, Basel, https://doi.org/10.3390/CANCERS12103030.
Harvey, A., A. C. Montezano, & R. M. Touyz. (2015), “Vascular biology of ageing-Implications in hypertension”, Journal of molecular and cellular cardiology, Vol. 83, Elsevier, Amsterdam, https://doi.org/10.1016/j.yjmcc.2015.04.011
Herity, N.A. et al. (1999), “Review: Clinical Aspects of Vascular Remodeling”, Journal of Cardiovascular Electrophysiology, Vol.10/7, Wiley, https://doi.org/10.1111/j.1540-8167.1999.tb01273.x
Kessler, E. L. et al. (2019), “Sex-specific influence on cardiac structural remodeling and therapy in cardiovascular disease”, Biology of Sex Differences, Vol. 10, Springer Nature, https://doi.org/10.1186/s13293-019-0223-0
Lee, S. M. C. et al. (2020), “Arterial structure and function during and after long-duration spaceflight”, Journal of Applied Physiology, Vol. 129, American Physiological Society, Rockville, https://doi.org/10.1152/japplphysiol.00550.2019
Passaniti A. (1992), “Extracellular matrix-cell interactions: Matrigel and complex cellular pattern formation”, Laboratory investigation; a journal of technical methods and pathology, Vol. 67/6
Patel, S. (2020), "The effects of microgravity and space radiation on cardiovascular health: From low-Earth orbit and beyond", IJC Heart and Vasculature, Vol. 30, Elsevier, Amsterdam, https://doi.org/10.1016/j.ijcha.2020.100595.
Renna, N. F., N. Heras, R. M. Miatello (2013), “Pathophysiology of Vascular Remodeling in Hypertension”, International Journal of Hypertension, Vol. 2013, Hindawi, London, http://doi.org/10.1155/2013/808353
Sárközy, M. et al. (2019), "Selective heart irradiation induces cardiac overexpression of the pro-hypertrophic miR-212", Frontiers in Oncology, Vol. 9, Frontiers Media S.A., Lausanne, https://doi.org/10.3389/FONC.2019.00598/FULL
Shen, Y. et al. (2018), “Transplantation of bone marrow mesenchymal stem cells prevents radiation-induced artery injury by suppressing oxidative stress and inflammation”, Oxidative Medicine and Cellular Longevity, Vol. 2018, Hindawi, London, https://doi.org/10.1155/2018/5942916.
Sofronova, S. I. et al. (2015), “Spaceflight on the Bion-M1 biosatellite alters cerebral artery vasomotor and mechanical properties in mice”, Journal of Applied Physiology, Vol. 118/7, American Physiological Society, Rockville, https://doi.org/10.1152/japplphysiol.00976.2014.
Soucy, K. G. et al. (2011), “HZE 56Fe-ion irradiation induces endothelial dysfunction in rat aorta: Role of xanthine oxidase”,Radiation Research, Vol. 176/4, Radiation Research Society, Bozeman, https://doi.org/10.1667/RR2598.1.
Soucy, K. G. et al. (2010), “Dietary inhibition of xanthine oxidase attenuates radiation-induced endothelial dysfunction in rat aorta”, Journal of Applied Physiology, Vol. 108/5, American Physiological Society, Rockville, https://doi.org/10.1152/japplphysiol.00946.2009.
Soucy, K. G. et al. (2007), “Single exposure gamma-irradiation amplifies xanthine oxidase activity and induces endothelial dysfunction in rat aorta”, Radiation and Environmental Biophysics, Vol. 46, Springer, New York, https://doi.org/10.1007/s00411-006-0090-z.
Sridharan, V. et al. (2020), "Effects of single-dose protons or oxygen ions on function and structure of the cardiovascular system in male Long Evans rats", Life Sciences in Space Research, Vol. 26, Elsevier, Amsterdam, https://doi.org/10.1016/j.lssr.2020.04.002.
Su, Y. T. et al. (2020), "Acid sphingomyelinase/ceramide mediates structural remodeling of cerebral artery and small mesenteric artery in simulated weightless rats", Life Sciences, Vol. 243, Elsevier, Amsterdam, https://doi.org/10.1016/j.lfs.2019.117253.
Sylvester, C. B. et al. (2018), "Radiation-Induced Cardiovascular Disease: Mechanisms and Importance of Linear Energy Transfer", Frontiers in Cardiovascular Medicine, Vol. 5, Frontiers Media SA, Lausanne, https://doi.org/10.3389/fcvm.2018.00005.
Tarasova, O. S. et al. (2020), "Simulated Microgravity Induces Regionally Distinct Neurovascular and Structural Remodeling of Skeletal Muscle and Cutaneous Arteries in the Rat", Frontiers in Physiology, Vol. 1, Frontiers Media SA, Lausanne, https://doi.org/10.3389/fphys.2020.00675.
Yu, T. et al. (2011), "Iron-ion radiation accelerates atherosclerosis in apolipoprotein E-Deficient mice", Radiation Research, Vol. 175/6, Radiation Research Society, Bozeman, https://doi.org/10.1667/RR2482.1.